A logical model

kB, p38, AR_ERG, mTORC1}; level 1 if active inputs are exactly {E2F1, ERG, ERK, JUN, NF_kB, p38, TCF}; level 1 if active inputs are exactly {E2F1, ERG, ERK, JUN, NF_kB, p38, TCF, mTORC1}; level 1 if active inputs are exactly {E2F1, ERG, ERK, JUN, NF_kB, p38, TCF, AR_ERG}; level 1 if active inputs are exactly {E2F1, ERG, ERK, JUN, NF_kB, p38, TCF, AR_ERG, mTORC1}; level 1 if active inputs are exactly {E2F1, ERG, ERK, JUN, NF_kB, p38, SHH}; level 1 if active inputs are exactly {E2F1, ERG, ERK, JUN, NF_kB, p38, SHH, mTORC1}; level 1 if active inputs are exactly {E2F1, ERG, ERK, JUN, NF_kB, p38, SHH, AR_ERG}; level 1 if active inputs are exactly {E2F1, ERG, ERK, JUN, NF_kB, p38, SHH, AR_ERG, mTORC1}; level 1 if active inputs are exactly {E2F1, ERG, ERK, JUN, NF_kB, p38, SHH, TCF}; level 1 if active inputs are exactly {E2F1, ERG, ERK, JUN, NF_kB, p38, SHH, TCF, mTORC1}; level 1 if active inputs are exactly {E2F1, ERG, ERK, JUN, NF_kB, p38, SHH, TCF, AR_ERG}; level 1 if active inputs are exactly {E2F1, ERG, ERK, JUN, NF_kB, p38, SHH, TCF, AR_ERG, mTORC1}; level 1 if active inputs are exactly {E2F1, ERG, ERK, JUN, GLI}; level 1 if active inputs are exactly {E2F1, ERG, ERK, JUN, GLI, mTORC1}; level 1 if active inputs are exactly {E2F1, ERG, ERK, JUN, GLI, AR_ERG}; level 1 if active inputs are exactly {E2F1, ERG, ERK, JUN, GLI, AR_ERG, mTORC1}; level 1 if active inputs are exactly {E2F1, ERG, ERK, JUN, GLI, TCF}; level 1 if active inputs are exactly {E2F1, ERG, ERK, JUN, GLI, TCF, mTORC1}; level 1 if active inputs are exactly {E2F1, ERG, ERK, JUN, GLI, TCF, AR_ERG}; level 1 if active inputs are exactly {E2F1, ERG, ERK, JUN, GLI, TCF, AR_ERG, mTORC1}; level 1 if active inputs are exactly {E2F1, ERG, ERK, JUN, GLI, SHH}; level 1 if active inputs are exactly {E2F1, ERG, ERK, JUN, GLI, SHH, mTORC1}; level 1 if active inputs are exactly {E2F1, ERG, ERK, JUN, GLI, SHH, AR_ERG}; level 1 if active inputs are exactly {E2F1, ERG, ERK, JUN, GLI, SHH, AR_ERG, mTORC1}; level 1 if active inputs are exactly {E2F1, ERG, ERK, JUN, GLI, SHH, TCF}; level 1 if active inputs are exactly {E2F1, ERG, ERK, JUN, GLI, SHH, TCF, mTORC1}; level 1 if active inputs are exactly {E2F1, ERG, ERK, JUN, GLI, SHH, TCF, AR_ERG}; level 1 if active inputs are exactly {E2F1, ERG, ERK, JUN, GLI, SHH, TCF, AR_ERG, mTORC1}; level 1 if active inputs are exactly {E2F1, ERG, ERK, JUN, GLI, p38}; level 1 if active inputs are exactly {E2F1, ERG, ERK, JUN, GLI, p38, mTORC1}; level 1 if active inputs are exactly {E2F1, ERG, ERK, JUN, GLI, p38, AR_ERG}; level 1 if active inputs are exactly {E2F1, ERG, ERK, JUN, GLI, p38, AR_ERG, mTORC1}; level 1 if active inputs are exactly {E2F1, ERG, ERK, JUN, GLI, p38, TCF}; level 1 if active inputs are exactly {E2F1, ERG, ERK, JUN, GLI, p38, TCF, mTORC1}; level 1 if active inputs are exactly {E2F1, ERG, ERK, JUN, GLI, p38, TCF, AR_ERG}; level 1 if active inputs are exactly {E2F1, ERG, ERK, JUN, GLI, p38, TCF, AR_ERG, mTORC1}; level 1 if active inputs are exactly {E2F1, ERG, ERK, JUN, GLI, p38, SHH}; level 1 if active inputs are exactly {E2F1, ERG, ERK, JUN, GLI, p38, SHH, mTORC1}; level 1 if active inputs are exactly {E2F1, ERG, ERK, JUN, GLI, p38, SHH, AR_ERG}; level 1 if active inputs are exactly {E2F1, ERG, ERK, JUN, GLI, p38, SHH, AR_ERG, mTORC1}; level 1 if active inputs are exactly {E2F1, ERG, ERK, JUN, GLI, p38, SHH, TCF}; level 1 if active inputs are exactly {E2F1, ERG, ERK, JUN, GLI, p38, SHH, TCF, mTORC1}; level 1 if active inputs are exactly {E2F1, ERG, ERK, JUN, GLI, p38, SHH, TCF, AR_ERG}; level 1 if active inputs are exactly {E2F1, ERG, ERK, JUN, GLI, p38, SHH, TCF, AR_ERG, mTORC1}; level 1 if active inputs are exactly {E2F1, ERG, ERK, JUN, GLI, NF_kB}; level 1 if active inputs are exactly {E2F1, ERG, ERK, JUN, GLI, NF_kB, mTORC1}; level 1 if active inputs are exactly {E2F1, ERG, ERK, JUN, GLI, NF_kB, AR_ERG}; level 1 if active inputs are exactly {E2F1, ERG, ERK, JUN, GLI, NF_kB, AR_ERG, mTORC1}; level 1 if active inputs are exactly {E2F1, ERG, ERK, JUN, GLI, NF_kB, TCF}; level 1 if active inputs are exactly {E2F1, ERG, ERK, JUN, GLI, NF_kB, TCF, mTORC1}; level 1 if active inputs are exactly {E2F1, ERG, ERK, JUN, GLI, NF_kB, TCF, AR_ERG}; level 1 if active inputs are exactly {E2F1, ERG, ERK, JUN, GLI, NF_kB, TCF, AR_ERG, mTORC1}; level 1 if active inputs are exactly {E2F1, ERG, ERK, JUN, GLI, NF_kB, SHH}; level 1 if active inputs are exactly {E2F1, ERG, ERK, JUN, GLI, NF_kB, SHH, mTORC1}; level 1 if active inputs are exactly {E2F1, ERG, ERK, JUN, GLI, NF_kB, SHH, AR_ERG}; level 1 if active inputs are exactly {E2F1, ERG, ERK, JUN, GLI, NF_kB, SHH, AR_ERG, mTORC1}; level 1 if active inputs are exactly {E2F1, ERG, ERK, JUN, GLI, NF_kB, SHH, TCF}; level 1 if active inputs are exactly {E2F1, ERG, ERK, JUN, GLI, NF_kB, SHH, TCF, mTORC1}; level 1 if active inputs are exactly {E2F1, ERG, ERK, JUN, GLI, NF_kB, SHH, TCF, AR_ERG}; level 1 if active inputs are exactly {E2F1, ERG, ERK, JUN, GLI, NF_kB, SHH, TCF, AR_ERG, mTORC1}; level 1 if active inputs are exactly {E2F1, ERG, ERK, JUN, GLI, NF_kB, p38}; level 1 if active inputs are exactly {E2F1, ERG, ERK, JUN, GLI, NF_kB, p38, mTORC1}; level 1 if active inputs are exactly {E2F1, ERG, ERK, JUN, GLI, NF_kB, p38, AR_ERG}; level 1 if active inputs are exactly {E2F1, ERG, ERK, JUN, GLI, NF_kB, p38, AR_ERG, mTORC1}; level 1 if active inputs are exactly {E2F1, ERG, ERK, JUN, GLI, NF_kB, p38, TCF}; level 1 if active inputs are exactly {E2F1, ERG, ERK, JUN, GLI, NF_kB, p38, TCF, mTORC1}; level 1 if active inputs are exactly {E2F1, ERG, ERK, JUN, GLI, NF_kB, p38, TCF, AR_ERG}; level 1 if active inputs are exactly {E2F1, ERG, ERK, JUN, GLI, NF_kB, p38, TCF, AR_ERG, mTORC1}; level 1 if active inputs are exactly {E2F1, ERG, ERK, JUN, GLI, NF_kB, p38, SHH}; level 1 if active inputs are exactly {E2F1, ERG, ERK, JUN, GLI, NF_kB, p38, SHH, mTORC1}; level 1 if active inputs are exactly {E2F1, ERG, ERK, JUN, GLI, NF_kB, p38, SHH, AR_ERG}; level 1 if active inputs are exactly {E2F1, ERG, ERK, JUN, GLI, NF_kB, p38, SHH, AR_ERG, mTORC1}; level 1 if active inputs are exactly {E2F1, ERG, ERK, JUN, GLI, NF_kB, p38, SHH, TCF}; level 1 if active inputs are exactly {E2F1, ERG, ERK, JUN, GLI, NF_kB, p38, SHH, TCF, mTORC1}; level 1 if active inputs are exactly {E2F1, ERG, ERK, JUN, GLI, NF_kB, p38, SHH, TCF, AR_ERG}; level 1 if active inputs are exactly {E2F1, ERG, ERK, JUN, GLI, NF_kB, p38, SHH, TCF, AR_ERG, mTORC1}; level 1 if active inputs are exactly {E2F1, ERG, ERK, FOS}; level 1 if active inputs are exactly {E2F1, ERG, ERK, FOS, mTORC1}; level 1 if active inputs are exactly {E2F1, ERG, ERK, FOS, AR_ERG}; level 1 if active inputs are exactly {E2F1, ERG, ERK, FOS, AR_ERG, mTORC1}; level 1 if active inputs are exactly {E2F1, ERG, ERK, FOS, TCF}; level 1 if active inputs are exactly {E2F1, ERG, ERK, FOS, TCF, mTORC1}; level 1 if active inputs are exactly {E2F1, ERG, ERK, FOS, TCF, AR_ERG}; level 1 if active inputs are exactly {E2F1, ERG, ERK, FOS, TCF, AR_ERG, mTORC1}; level 1 if active inputs are exactly {E2F1, ERG, ERK, FOS, SHH}; level 1 if active inputs are exactly {E2F1, ERG, ERK, FOS, SHH, mTORC1}; level 1 if active inputs are exactly {E2F1, ERG, ERK, FOS, SHH, AR_ERG}; level 1 if active inputs are exactly {E2F1, ERG, ERK, FOS, SHH, AR_ERG, mTORC1}; level 1 if active inputs are exactly {E2F1, ERG, ERK, FOS, SHH, TCF}; level 1 if active inputs are exactly {E2F1, ERG, ERK, FOS, SHH, TCF, mTORC1}; level 1 if active inputs are exactly {E2F1, ERG, ERK, FOS, SHH, TCF, AR_ERG}; level 1 if active inputs are exactly {E2F1, ERG, ERK, FOS, SHH, TCF, AR_ERG, mTORC1}; level 1 if active inputs are exactly {E2F1, ERG, ERK, FOS, p38}; level 1 if active inputs are exactly {E2F1, ERG, ERK, FOS, p38, mTORC1}; level 1 if active inputs are exactly {E2F1, ERG, ERK, FOS, p38, AR_ERG}; level 1 if active inputs are exactly {E2F1, ERG, ERK, FOS, p38, AR_ERG, mTORC1}; level 1 if active inputs are exactly {E2F1, ERG, ERK, FOS, p38, TCF}; level 1 if active inputs are exactly {E2F1, ERG, ERK, FOS, p38, TCF, mTORC1}; level 1 if active inputs are exactly {E2F1, ERG, ERK, FOS, p38, TCF, AR_ERG}; level 1 if active inputs are exactly {E2F1, ERG, ERK, FOS, p38, TCF, AR_ERG, mTORC1}; level 1 if active inputs are exactly {E2F1, ERG, ERK, FOS, p38, SHH}; level 1 if active inputs are exactly {E2F1, ERG, ERK, FOS, p38, SHH, mTORC1}; level 1 if active inputs are exactly {E2F1, ERG, ERK, FOS, p38, SHH, AR_ERG}; level 1 if active inputs are exactly {E2F1, ERG, ERK, FOS, p38, SHH, AR_ERG, mTORC1}; level 1 if active inputs are exactly {E2F1, ERG, ERK, FOS, p38, SHH, TCF}; level 1 if active inputs are exactly {E2F1, ERG, ERK, FOS, p38, SHH, TCF, mTORC1}; level 1 if active inputs are exactly {E2F1, ERG, ERK, FOS, p38, SHH, TCF, AR_ERG}; level 1 if active inputs are exactly {E2F1, ERG, ERK, FOS, p38, SHH, TCF, AR_ERG, mTORC1}; level 1 if active inputs are exactly {E2F1, ERG, ERK, FOS, NF_kB}; level 1 if active inputs are exactly {E2F1, ERG, ERK, FOS, NF_kB, mTORC1}; level 1 if active inputs are exactly {E2F1, ERG, ERK, FOS, NF_kB, AR_ERG}; level 1 if active inputs are exactly {E2F1, ERG, ERK, FOS, NF_kB, AR_ERG, mTORC1}; level 1 if active inputs are exactly {E2F1, ERG, ERK, FOS, NF_kB, TCF}; level 1 if active inputs are exactly {E2F1, ERG, ERK, FOS, NF_kB, TCF, mTORC1}; level 1 if active inputs are exactly {E2F1, ERG, ERK, FOS, NF_kB, TCF, AR_ERG}; level 1 if active inputs are exactly {E2F1, ERG, ERK, FOS, NF_kB, TCF, AR_ERG, mTORC1}; level 1 if active inputs are exactly {E2F1, ERG, ERK, FOS, NF_kB, SHH}; level 1 if active inputs are exactly {E2F1, ERG, ERK, FOS, NF_kB, SHH, mTORC1}; level 1 if active inputs are exactly {E2F1, ERG, ERK, FOS, NF_kB, SHH, AR_ERG}; level 1 if active inputs are exactly {E2F1, ERG, ERK, FOS, NF_kB, SHH, AR_ERG, mTORC1}; level 1 if active inputs are exactly {E2F1, ERG, ERK, FOS, NF_kB, SHH, TCF}; level 1 if active inputs are exactly {E2F1, ERG, ERK, FOS, NF_kB, SHH, TCF, mTORC1}; level 1 if active inputs are exactly {E2F1, ERG, ERK, FOS, NF_kB, SHH, TCF, AR_ERG}; level 1 if active inputs are exactly {E2F1, ERG, ERK, FOS, NF_kB, SHH, TCF, AR_ERG, mTORC1}; level 1 if active inputs are exactly {E2F1, ERG, ERK, FOS, NF_kB, p38}; level 1 if active inputs are exactly {E2F1, ERG, ERK, FOS, NF_kB, p38, mTORC1}; level 1 if active inputs are exactly {E2F1, ERG, ERK, FOS, NF_kB, p38, AR_ERG}; level 1 if active inputs are exactly {E2F1, ERG, ERK, FOS, NF_kB, p38, AR_ERG, mTORC1}; level 1 if active inputs are exactly {E2F1, ERG, ERK, FOS, NF_kB, p38, TCF}; level 1 if active inputs are exactly {E2F1, ERG, ERK, FOS, NF_kB, p38, TCF, mTORC1}; level 1 if active inputs are exactly {E2F1, ERG, ERK, FOS, NF_kB, p38, TCF, AR_ERG}; level 1 if active inputs are exactly {E2F1, ERG, ERK, FOS, NF_kB, p38, TCF, AR_ERG, mTORC1}; level 1 if active inputs are exactly {E2F1, ERG, ERK, FOS, NF_kB, p38, SHH}; level 1 if active inputs are exactly {E2F1, ERG, ERK, FOS, NF_kB, p38, SHH, mTORC1}; level 1 if active inputs are exactly {E2F1, ERG, ERK, FOS, NF_kB, p38, SHH, AR_ERG}; level 1 if active inputs are exactly {E2F1, ERG, ERK, FOS, NF_kB, p38, SHH, AR_ERG, mTORC1}; level 1 if active inputs are exactly {E2F1, ERG, ERK, FOS, NF_kB, p38, SHH, TCF}; level 1 if active inputs are exactly {E2F1, ERG, ERK, FOS, NF_kB, p38, SHH, TCF, mTORC1}; level 1 if active inputs are exactly {E2F1, ERG, ERK, FOS, NF_kB, p38, SHH, TCF, AR_ERG}; level 1 if active inputs are exactly {E2F1, ERG, ERK, FOS, NF_kB, p38, SHH, TCF, AR_ERG, mTORC1}; level 1 if active inputs are exactly {E2F1, ERG, ERK, FOS, GLI}; level 1 if active inputs are exactly {E2F1, ERG, ERK, FOS, GLI, mTORC1}; level 1 if active inputs are exactly {E2F1, ERG, ERK, FOS, GLI, AR_ERG}; level 1 if active inputs are exactly {E2F1, ERG, ERK, FOS, GLI, AR_ERG, mTORC1}; level 1 if active inputs are exactly {E2F1, ERG, ERK, FOS, GLI, TCF}; level 1 if active inputs are exactly {E2F1, ERG, ERK, FOS, GLI, TCF, mTORC1}; level 1 if active inputs are exactly {E2F1, ERG, ERK, FOS, GLI, TCF, AR_ERG}; level 1 if active inputs are exactly {E2F1, ERG, ERK, FOS, GLI, TCF, AR_ERG, mTORC1}; level 1 if active inputs are exactly {E2F1, ERG, ERK, FOS, GLI, SHH}; level 1 if active inputs are exactly {E2F1, ERG, ERK, FOS, GLI, SHH, mTORC1}; level 1 if active inputs are exactly {E2F1, ERG, ERK, FOS, GLI, SHH, AR_ERG}; level 1 if active inputs are exactly {E2F1, ERG, ERK, FOS, GLI, SHH, AR_ERG, mTORC1}; level 1 if active inputs are exactly {E2F1, ERG, ERK, FOS, GLI, SHH, TCF}; level 1 if active inputs are exactly {E2F1, ERG, ERK, FOS, GLI, SHH, TCF, mTORC1}; level 1 if active inputs are exactly {E2F1, ERG, ERK, FOS, GLI, SHH, TCF, AR_ERG}; level 1 if active inputs are exactly {E2F1, ERG, ERK, FOS, GLI, SHH, TCF, AR_ERG, mTORC1}; level 1 if active inputs are exactly {E2F1, ERG, ERK, FOS, GLI, p38}; level 1 if active inputs are exactly {E2F1, ERG, ERK, FOS, GLI, p38, mTORC1}; level 1 if active inputs are exactly {E2F1, ERG, ERK, FOS, GLI, p38, AR_ERG}; level 1 if active inputs are exactly {E2F1, ERG, ERK, FOS, GLI, p38, AR_ERG, mTORC1}; level 1 if active inputs are exactly {E2F1, ERG, ERK, FOS, GLI, p38, TCF}; level 1 if active inputs are exactly {E2F1, ERG, ERK, FOS, GLI, p38, TCF, mTORC1}; level 1 if active inputs are exactly {E2F1, ERG, ERK, FOS, GLI, p38, TCF, AR_ERG}; level 1 if active inputs are exactly {E2F1, ERG, ERK, FOS, GLI, p38, TCF, AR_ERG, mTORC1}; level 1 if active inputs are exactly {E2F1, ERG, ERK, FOS, GLI, p38, SHH}; level 1 if active inputs are exactly {E2F1, ERG, ERK, FOS, GLI, p38, SHH, mTORC1}; level 1 if active inputs are exactly {E2F1, ERG, ERK, FOS, GLI, p38, SHH, AR_ERG}; level 1 if active inputs are exactly {E2F1, ERG, ERK, FOS, GLI, p38, SHH, AR_ERG, mTORC1}; level 1 if active inputs are exactly {E2F1, ERG, ERK, FOS, GLI, p38, SHH, TCF}; level 1 if active inputs are exactly {E2F1, ERG, ERK, FOS, GLI, p38, SHH, TCF, mTORC1}; level 1 if active inputs are exactly {E2F1, ERG, ERK, FOS, GLI, p38, SHH, TCF, AR_ERG}; level 1 if active inputs are exactly {E2F1, ERG, ERK, FOS, GLI, p38, SHH, TCF, AR_ERG, mTORC1}; level 1 if active inputs are exactly {E2F1, ERG, ERK, FOS, GLI, NF_kB}; level 1 if active inputs are exactly {E2F1, ERG, ERK, FOS, GLI, NF_kB, mTORC1}; level 1 if active inputs are exactly {E2F1, ERG, ERK, FOS, GLI, NF_kB, AR_ERG}; level 1 if active inputs are exactly {E2F1, ERG, ERK, FOS, GLI, NF_kB, AR_ERG, mTORC1}; level 1 if active inputs are exactly {E2F1, ERG, ERK, FOS, GLI, NF_kB, TCF}; level 1 if active inputs are exactly {E2F1, ERG, ERK, FOS, GLI, NF_kB, TCF, mTORC1}; level 1 if active inputs are exactly {E2F1, ERG, ERK, FOS, GLI, NF_kB, TCF, AR_ERG}; level 1 if active inputs are exactly {E2F1, ERG, ERK, FOS, GLI, NF_kB, TCF, AR_ERG, mTORC1}; level 1 if active inputs are exactly {E2F1, ERG, ERK, FOS, GLI, NF_kB, SHH}; level 1 if active inputs are exactly {E2F1, ERG, ERK, FOS, GLI, NF_kB, SHH, mTORC1}; level 1 if active inputs are exactly {E2F1, ERG, ERK, FOS, GLI, NF_kB, SHH, AR_ERG}; level 1 if active inputs are exactly {E2F1, ERG, ERK, FOS, GLI, NF_kB, SHH, AR_ERG, mTORC1}; level 1 if active inputs are exactly {E2F1, ERG, ERK, FOS, GLI, NF_kB, SHH, TCF}; level 1 if active inputs are exactly {E2F1, ERG, ERK, FOS, GLI, NF_kB, SHH, TCF, mTORC1}; level 1 if active inputs are exactly {E2F1, ERG, ERK, FOS, GLI, NF_kB, SHH, TCF, AR_ERG}; level 1 if active inputs are exactly {E2F1, ERG, ERK, FOS, GLI, NF_kB, SHH, TCF, AR_ERG, mTORC1}; level 1 if active inputs are exactly {E2F1, ERG, ERK, FOS, GLI, NF_kB, p38}; level 1 if active inputs are exactly {E2F1, ERG, ERK, FOS, GLI, NF_kB, p38, mTORC1}; level 1 if active inputs are exactly {E2F1, ERG, ERK, FOS, GLI, NF_kB, p38, AR_ERG}; level 1 if active inputs are exactly {E2F1, ERG, ERK, FOS, GLI, NF_kB, p38, AR_ERG, mTORC1}; level 1 if active inputs are exactly {E2F1, ERG, ERK, FOS, GLI, NF_kB, p38, TCF}; level 1 if active inputs are exactly {E2F1, ERG, ERK, FOS, GLI, NF_kB, p38, TCF, mTORC1}; level 1 if active inputs are exactly {E2F1, ERG, ERK, FOS, GLI, NF_kB, p38, TCF, AR_ERG}; level 1 if active inputs are exactly {E2F1, ERG, ERK, FOS, GLI, NF_kB, p38, TCF, AR_ERG, mTORC1}; level 1 if active inputs are exactly {E2F1, ERG, ERK, FOS, GLI, NF_kB, p38, SHH}; level 1 if active inputs are exactly {E2F1, ERG, ERK, FOS, GLI, NF_kB, p38, SHH, mTORC1}; level 1 if active inputs are exactly {E2F1, ERG, ERK, FOS, GLI, NF_kB, p38, SHH, AR_ERG}; level 1 if active inputs are exactly {E2F1, ERG, ERK, FOS, GLI, NF_kB, p38, SHH, AR_ERG, mTORC1}; level 1 if active inputs are exactly {E2F1, ERG, ERK, FOS, GLI, NF_kB, p38, SHH, TCF}; level 1 if active inputs are exactly {E2F1, ERG, ERK, FOS, GLI, NF_kB, p38, SHH, TCF, mTORC1}; level 1 if active inputs are exactly {E2F1, ERG, ERK, FOS, GLI, NF_kB, p38, SHH, TCF, AR_ERG}; level 1 if active inputs are exactly {E2F1, ERG, ERK, FOS, GLI, NF_kB, p38, SHH, TCF, AR_ERG, mTORC1}; level 1 if active inputs are exactly {E2F1, ERG, ERK, FOS, JUN}; level 1 if active inputs are exactly {E2F1, ERG, ERK, FOS, JUN, mTORC1}; level 1 if active inputs are exactly {E2F1, ERG, ERK, FOS, JUN, AR_ERG}; level 1 if active inputs are exactly {E2F1, ERG, ERK, FOS, JUN, AR_ERG, mTORC1}; level 1 if active inputs are exactly {E2F1, ERG, ERK, FOS, JUN, TCF}; level 1 if active inputs are exactly {E2F1, ERG, ERK, FOS, JUN, TCF, mTORC1}; level 1 if active inputs are exactly {E2F1, ERG, ERK, FOS, JUN, TCF, AR_ERG}; level 1 if active inputs are exactly {E2F1, ERG, ERK, FOS, JUN, TCF, AR_ERG, mTORC1}; level 1 if active inputs are exactly {E2F1, ERG, ERK, FOS, JUN, SHH}; level 1 if active inputs are exactly {E2F1, ERG, ERK, FOS, JUN, SHH, mTORC1}; level 1 if active inputs are exactly {E2F1, ERG, ERK, FOS, JUN, SHH, AR_ERG}; level 1 if active inputs are exactly {E2F1, ERG, ERK, FOS, JUN, SHH, AR_ERG, mTORC1}; level 1 if active inputs are exactly {E2F1, ERG, ERK, FOS, JUN, SHH, TCF}; level 1 if active inputs are exactly {E2F1, ERG, ERK, FOS, JUN, SHH, TCF, mTORC1}; level 1 if active inputs are exactly {E2F1, ERG, ERK, FOS, JUN, SHH, TCF, AR_ERG}; level 1 if active inputs are exactly {E2F1, ERG, ERK, FOS, JUN, SHH, TCF, AR_ERG, mTORC1}; level 1 if active inputs are exactly {E2F1, ERG, ERK, FOS, JUN, p38}; level 1 if active inputs are exactly {E2F1, ERG, ERK, FOS, JUN, p38, mTORC1}; level 1 if active inputs are exactly {E2F1, ERG, ERK, FOS, JUN, p38, AR_ERG}; level 1 if active inputs are exactly {E2F1, ERG, ERK, FOS, JUN, p38, AR_ERG, mTORC1}; level 1 if active inputs are exactly {E2F1, ERG, ERK, FOS, JUN, p38, TCF}; level 1 if active inputs are exactly {E2F1, ERG, ERK, FOS, JUN, p38, TCF, mTORC1}; level 1 if active inputs are exactly {E2F1, ERG, ERK, FOS, JUN, p38, TCF, AR_ERG}; level 1 if active inputs are exactly {E2F1, ERG, ERK, FOS, JUN, p38, TCF, AR_ERG, mTORC1}; level 1 if active inputs are exactly {E2F1, ERG, ERK, FOS, JUN, p38, SHH}; level 1 if active inputs are exactly {E2F1, ERG, ERK, FOS, JUN, p38, SHH, mTORC1}; level 1 if active inputs are exactly {E2F1, ERG, ERK, FOS, JUN, p38, SHH, AR_ERG}; level 1 if active inputs are exactly {E2F1, ERG, ERK, FOS, JUN, p38, SHH, AR_ERG, mTORC1}; level 1 if active inputs are exactly {E2F1, ERG, ERK, FOS, JUN, p38, SHH, TCF}; level 1 if active inputs are exactly {E2F1, ERG, ERK, FOS, JUN, p38, SHH, TCF, mTORC1}; level 1 if active inputs are exactly {E2F1, ERG, ERK, FOS, JUN, p38, SHH, TCF, AR_ERG}; level 1 if active inputs are exactly {E2F1, ERG, ERK, FOS, JUN, p38, SHH, TCF, AR_ERG, mTORC1}; level 1 if active inputs are exactly {E2F1, ERG, ERK, FOS, JUN, NF_kB}; level 1 if active inputs are exactly {E2F1, ERG, ERK, FOS, JUN, NF_kB, mTORC1}; level 1 if active inputs are exactly {E2F1, ERG, ERK, FOS, JUN, NF_kB, AR_ERG}; level 1 if active inputs are exactly {E2F1, ERG, ERK, FOS, JUN, NF_kB, AR_ERG, mTORC1}; level 1 if active inputs are exactly {E2F1, ERG, ERK, FOS, JUN, NF_kB, TCF}; level 1 if active inputs are exactly {E2F1, ERG, ERK, FOS, JUN, NF_kB, TCF, mTORC1}; level 1 if active inputs are exactly {E2F1, ERG, ERK, FOS, JUN, NF_k
B, TCF, AR_ERG}; level 1 if active inputs are exactly {E2F1, ERG, ERK, FOS, JUN, NF_kB, TCF, AR_ERG, mTORC1}; level 1 if active inputs are exactly {E2F1, ERG, ERK, FOS, JUN, NF_kB, SHH}; level 1 if active inputs are exactly {E2F1, ERG, ERK, FOS, JUN, NF_kB, SHH, mTORC1}; level 1 if active inputs are exactly {E2F1, ERG, ERK, FOS, JUN, NF_kB, SHH, AR_ERG}; level 1 if active inputs are exactly {E2F1, ERG, ERK, FOS, JUN, NF_kB, SHH, AR_ERG, mTORC1}; level 1 if active inputs are exactly {E2F1, ERG, ERK, FOS, JUN, NF_kB, SHH, TCF}; level 1 if active inputs are exactly {E2F1, ERG, ERK, FOS, JUN, NF_kB, SHH, TCF, mTORC1}; level 1 if active inputs are exactly {E2F1, ERG, ERK, FOS, JUN, NF_kB, SHH, TCF, AR_ERG}; level 1 if active inputs are exactly {E2F1, ERG, ERK, FOS, JUN, NF_kB, SHH, TCF, AR_ERG, mTORC1}; level 1 if active inputs are exactly {E2F1, ERG, ERK, FOS, JUN, NF_kB, p38}; level 1 if active inputs are exactly {E2F1, ERG, ERK, FOS, JUN, NF_kB, p38, mTORC1}; level 1 if active inputs are exactly {E2F1, ERG, ERK, FOS, JUN, NF_kB, p38, AR_ERG}; level 1 if active inputs are exactly {E2F1, ERG, ERK, FOS, JUN, NF_kB, p38, AR_ERG, mTORC1}; level 1 if active inputs are exactly {E2F1, ERG, ERK, FOS, JUN, NF_kB, p38, TCF}; level 1 if active inputs are exactly {E2F1, ERG, ERK, FOS, JUN, NF_kB, p38, TCF, mTORC1}; level 1 if active inputs are exactly {E2F1, ERG, ERK, FOS, JUN, NF_kB, p38, TCF, AR_ERG}; level 1 if active inputs are exactly {E2F1, ERG, ERK, FOS, JUN, NF_kB, p38, TCF, AR_ERG, mTORC1}; level 1 if active inputs are exactly {E2F1, ERG, ERK, FOS, JUN, NF_kB, p38, SHH}; level 1 if active inputs are exactly {E2F1, ERG, ERK, FOS, JUN, NF_kB, p38, SHH, mTORC1}; level 1 if active inputs are exactly {E2F1, ERG, ERK, FOS, JUN, NF_kB, p38, SHH, AR_ERG}; level 1 if active inputs are exactly {E2F1, ERG, ERK, FOS, JUN, NF_kB, p38, SHH, AR_ERG, mTORC1}; level 1 if active inputs are exactly {E2F1, ERG, ERK, FOS, JUN, NF_kB, p38, SHH, TCF}; level 1 if active inputs are exactly {E2F1, ERG, ERK, FOS, JUN, NF_kB, p38, SHH, TCF, mTORC1}; level 1 if active inputs are exactly {E2F1, ERG, ERK, FOS, JUN, NF_kB, p38, SHH, TCF, AR_ERG}; level 1 if active inputs are exactly {E2F1, ERG, ERK, FOS, JUN, NF_kB, p38, SHH, TCF, AR_ERG, mTORC1}; level 1 if active inputs are exactly {E2F1, ERG, ERK, FOS, JUN, GLI}; level 1 if active inputs are exactly {E2F1, ERG, ERK, FOS, JUN, GLI, mTORC1}; level 1 if active inputs are exactly {E2F1, ERG, ERK, FOS, JUN, GLI, AR_ERG}; level 1 if active inputs are exactly {E2F1, ERG, ERK, FOS, JUN, GLI, AR_ERG, mTORC1}; level 1 if active inputs are exactly {E2F1, ERG, ERK, FOS, JUN, GLI, TCF}; level 1 if active inputs are exactly {E2F1, ERG, ERK, FOS, JUN, GLI, TCF, mTORC1}; level 1 if active inputs are exactly {E2F1, ERG, ERK, FOS, JUN, GLI, TCF, AR_ERG}; level 1 if active inputs are exactly {E2F1, ERG, ERK, FOS, JUN, GLI, TCF, AR_ERG, mTORC1}; level 1 if active inputs are exactly {E2F1, ERG, ERK, FOS, JUN, GLI, SHH}; level 1 if active inputs are exactly {E2F1, ERG, ERK, FOS, JUN, GLI, SHH, mTORC1}; level 1 if active inputs are exactly {E2F1, ERG, ERK, FOS, JUN, GLI, SHH, AR_ERG}; level 1 if active inputs are exactly {E2F1, ERG, ERK, FOS, JUN, GLI, SHH, AR_ERG, mTORC1}; level 1 if active inputs are exactly {E2F1, ERG, ERK, FOS, JUN, GLI, SHH, TCF}; level 1 if active inputs are exactly {E2F1, ERG, ERK, FOS, JUN, GLI, SHH, TCF, mTORC1}; level 1 if active inputs are exactly {E2F1, ERG, ERK, FOS, JUN, GLI, SHH, TCF, AR_ERG}; level 1 if active inputs are exactly {E2F1, ERG, ERK, FOS, JUN, GLI, SHH, TCF, AR_ERG, mTORC1}; level 1 if active inputs are exactly {E2F1, ERG, ERK, FOS, JUN, GLI, p38}; level 1 if active inputs are exactly {E2F1, ERG, ERK, FOS, JUN, GLI, p38, mTORC1}; level 1 if active inputs are exactly {E2F1, ERG, ERK, FOS, JUN, GLI, p38, AR_ERG}; level 1 if active inputs are exactly {E2F1, ERG, ERK, FOS, JUN, GLI, p38, AR_ERG, mTORC1}; level 1 if active inputs are exactly {E2F1, ERG, ERK, FOS, JUN, GLI, p38, TCF}; level 1 if active inputs are exactly {E2F1, ERG, ERK, FOS, JUN, GLI, p38, TCF, mTORC1}; level 1 if active inputs are exactly {E2F1, ERG, ERK, FOS, JUN, GLI, p38, TCF, AR_ERG}; level 1 if active inputs are exactly {E2F1, ERG, ERK, FOS, JUN, GLI, p38, TCF, AR_ERG, mTORC1}; level 1 if active inputs are exactly {E2F1, ERG, ERK, FOS, JUN, GLI, p38, SHH}; level 1 if active inputs are exactly {E2F1, ERG, ERK, FOS, JUN, GLI, p38, SHH, mTORC1}; level 1 if active inputs are exactly {E2F1, ERG, ERK, FOS, JUN, GLI, p38, SHH, AR_ERG}; level 1 if active inputs are exactly {E2F1, ERG, ERK, FOS, JUN, GLI, p38, SHH, AR_ERG, mTORC1}; level 1 if active inputs are exactly {E2F1, ERG, ERK, FOS, JUN, GLI, p38, SHH, TCF}; level 1 if active inputs are exactly {E2F1, ERG, ERK, FOS, JUN, GLI, p38, SHH, TCF, mTORC1}; level 1 if active inputs are exactly {E2F1, ERG, ERK, FOS, JUN, GLI, p38, SHH, TCF, AR_ERG}; level 1 if active inputs are exactly {E2F1, ERG, ERK, FOS, JUN, GLI, p38, SHH, TCF, AR_ERG, mTORC1}; level 1 if active inputs are exactly {E2F1, ERG, ERK, FOS, JUN, GLI, NF_kB}; level 1 if active inputs are exactly {E2F1, ERG, ERK, FOS, JUN, GLI, NF_kB, mTORC1}; level 1 if active inputs are exactly {E2F1, ERG, ERK, FOS, JUN, GLI, NF_kB, AR_ERG}; level 1 if active inputs are exactly {E2F1, ERG, ERK, FOS, JUN, GLI, NF_kB, AR_ERG, mTORC1}; level 1 if active inputs are exactly {E2F1, ERG, ERK, FOS, JUN, GLI, NF_kB, TCF}; level 1 if active inputs are exactly {E2F1, ERG, ERK, FOS, JUN, GLI, NF_kB, TCF, mTORC1}; level 1 if active inputs are exactly {E2F1, ERG, ERK, FOS, JUN, GLI, NF_kB, TCF, AR_ERG}; level 1 if active inputs are exactly {E2F1, ERG, ERK, FOS, JUN, GLI, NF_kB, TCF, AR_ERG, mTORC1}; level 1 if active inputs are exactly {E2F1, ERG, ERK, FOS, JUN, GLI, NF_kB, SHH}; level 1 if active inputs are exactly {E2F1, ERG, ERK, FOS, JUN, GLI, NF_kB, SHH, mTORC1}; level 1 if active inputs are exactly {E2F1, ERG, ERK, FOS, JUN, GLI, NF_kB, SHH, AR_ERG}; level 1 if active inputs are exactly {E2F1, ERG, ERK, FOS, JUN, GLI, NF_kB, SHH, AR_ERG, mTORC1}; level 1 if active inputs are exactly {E2F1, ERG, ERK, FOS, JUN, GLI, NF_kB, SHH, TCF}; level 1 if active inputs are exactly {E2F1, ERG, ERK, FOS, JUN, GLI, NF_kB, SHH, TCF, mTORC1}; level 1 if active inputs are exactly {E2F1, ERG, ERK, FOS, JUN, GLI, NF_kB, SHH, TCF, AR_ERG}; level 1 if active inputs are exactly {E2F1, ERG, ERK, FOS, JUN, GLI, NF_kB, SHH, TCF, AR_ERG, mTORC1}; level 1 if active inputs are exactly {E2F1, ERG, ERK, FOS, JUN, GLI, NF_kB, p38}; level 1 if active inputs are exactly {E2F1, ERG, ERK, FOS, JUN, GLI, NF_kB, p38, mTORC1}; level 1 if active inputs are exactly {E2F1, ERG, ERK, FOS, JUN, GLI, NF_kB, p38, AR_ERG}; level 1 if active inputs are exactly {E2F1, ERG, ERK, FOS, JUN, GLI, NF_kB, p38, AR_ERG, mTORC1}; level 1 if active inputs are exactly {E2F1, ERG, ERK, FOS, JUN, GLI, NF_kB, p38, TCF}; level 1 if active inputs are exactly {E2F1, ERG, ERK, FOS, JUN, GLI, NF_kB, p38, TCF, mTORC1}; level 1 if active inputs are exactly {E2F1, ERG, ERK, FOS, JUN, GLI, NF_kB, p38, TCF, AR_ERG}; level 1 if active inputs are exactly {E2F1, ERG, ERK, FOS, JUN, GLI, NF_kB, p38, TCF, AR_ERG, mTORC1}; level 1 if active inputs are exactly {E2F1, ERG, ERK, FOS, JUN, GLI, NF_kB, p38, SHH}; level 1 if active inputs are exactly {E2F1, ERG, ERK, FOS, JUN, GLI, NF_kB, p38, SHH, mTORC1}; level 1 if active inputs are exactly {E2F1, ERG, ERK, FOS, JUN, GLI, NF_kB, p38, SHH, AR_ERG}; level 1 if active inputs are exactly {E2F1, ERG, ERK, FOS, JUN, GLI, NF_kB, p38, SHH, AR_ERG, mTORC1}; level 1 if active inputs are exactly {E2F1, ERG, ERK, FOS, JUN, GLI, NF_kB, p38, SHH, TCF}; level 1 if active inputs are exactly {E2F1, ERG, ERK, FOS, JUN, GLI, NF_kB, p38, SHH, TCF, mTORC1}; level 1 if active inputs are exactly {E2F1, ERG, ERK, FOS, JUN, GLI, NF_kB, p38, SHH, TCF, AR_ERG}; level 1 if active inputs are exactly {E2F1, ERG, ERK, FOS, JUN, GLI, NF_kB, p38, SHH, TCF, AR_ERG, mTORC1}; otherwise 0
   inputs: E2F1 (activates), ERG (activates), ERK (activates), FOS (activates), JUN (activates), GLI (activates), HIF1 (inhibits), NF_kB (activates), p38 (activates), SHH (activates), TCF (activates), AR_ERG (activates), mTORC1 (activates)
- MYC_MAX: level 1 if active inputs are exactly {MYC}; otherwise 0
   inputs: MXI1 (inhibits), MYC (activates), SMAD (inhibits), TGFBR (inhibits)
- NCOA3: level 1 if active inputs are exactly {p38}; otherwise 0
   inputs: p38 (activates), SPOP (inhibits)
- NCOR1: level 1 if active inputs are exactly {}; otherwise 0
   inputs: AKT (inhibits)
- NCOR2: level 1 if active inputs are exactly {}; otherwise 0
   inputs: AKT (inhibits), FOXO (inhibits)
- NF1: level 1 if active inputs are exactly {}; otherwise 0
   inputs: PKC (inhibits)

This is defaultID (GINsim logical model, repository sybila/biodivine-boolean-models). (part 15 of 16)